Complex: SCF(COI1) ubiquitin ligase complex, variant CUL2-RBX1A-ASK14
Organism: Arabidopsis thaliana
Complex Portal accession: CPX-1484
Also called: Cullin-RING ubiquitin Ligase 1 complex; Cullin-Really Interesting New Gene E3 Ligase 1; Cullin-RING E3 ubiquitin ligase 1; SCF-COI1 ubiquitin-ligase complex; CRL1 complex; Cullin-RING Ligase 1 complex
Assembly: Heterotetramer

SCF(COI1) is a member of the SCF (Skp1-Cullin-F-box) E3 ubiquitin ligase family, which catalyse the last step of ubiquitination cascade, promoting transfer of ubiquitin from an E2 enzyme to form a covalent bond with a substrate lysine. It perceives jasmonate signal and degrades Jasmonate ZIM Domain (JAZ) proteins, which repress the transcription factor MYC2 (Q39204) that binds to cis-acting elements of jasmonate response genes.

Properties: CUL2 is rigid and elongated and functions as a scaffold in the complex. ASK14 binds to the N-terminal Cullin repeat region 1 of CUL2 (CR1) and acts as an adapter recruiting the F-box protein COI1 which binds jasmonate and the substrate JAZ proteins. RBX1A binds to the C-terminal cullin-homology domain of CUL2 (CH) and recruits the E2 enzyme. N-terminal tri-helical F-box motif of COI1 binds to ASK14 via its C-terminal horseshoe-shaped solenoid domain formed by 18 tandem leucine-rich repeats (LRR). The top surface of the COI1 LRR domain has three long intra-repeat loops (loop-2, loop-12 and loop-14) that are involved in hormone and polypeptide substrate binding. The short Glu200-Val220 sequence of JAZ family protein TIFY10A (Q9LMA8) functions as the JAZ1 degron. Inositol pentakisphosphate functions as a cofactor of COI1 and potentiates jasmonate perception by the complex.

Gene Ontology: jasmonic acid mediated signaling pathway (GO:0009867); response to jasmonic acid (GO:0009753); SCF ubiquitin ligase complex (GO:0019005)

Components:
jasmonates (CHEBI:24937), 1 copy
zinc(2+) (CHEBI:29105), 3 copies
COI1 (Coronatine-insensitive protein 1, UniProt O04197), 1 copy
ASK14 (SKP1-like protein 14, UniProt O81057), 1 copy
RBX1A (RING-box protein 1a, UniProt Q940X7), 1 copy
CUL2 (Cullin-2, UniProt Q9SRZ0), 1 copy

EC: 2.3.2.27
Evidence: biological system reconstruction evidence based on inference from background scientific knowledge used in manual assertion (ECO:0005547)
References: PMID 21554755, PMID 20927106